Serine/threonine-protein phosphatase 2B catalytic subunit alpha isoform (gene PPP3CA, UniProt P48452, BMDBP00678)

Organism: Bos taurus
Type: enzyme
EC: 3.1.3.16
General function: Involved in calmodulin binding
Specific function: Calcium-dependent, calmodulin-stimulated protein phosphatase which plays an essential role in the transduction of intracellular Ca(2+)-mediated signals (PubMed:15967565, PubMed:1715244, PubMed:1328240, PubMed:16411749). Many of the substrates contain a PxIxIT motif and/or a LxVP motif (By similarity). In response to increased Ca(2+) levels, dephosphorylates and activates phosphatase SSH1 which results in cofilin dephosphorylation (By similarity). In response to increased Ca(2+) levels following mitochondrial depolarization, dephosphorylates DNM1L inducing DNM1L translocation to the mitochondrion (By similarity). Dephosphorylates heat shock protein HSPB1 (PubMed:1328240). Dephosphorylates and activates transcription factor NFATC1 (By similarity). Dephosphorylates and inactivates transcription factor ELK1 (By similarity). Dephosphorylates DARPP32 (By similarity).

Associated metabolites:
Iron